Effects of BPs on bone remodeling
The Role of the Immune Response in the Development of Medication-Related Osteonecrosis of the Jaw. Weidong Zhang, et al. Front Immunol. 2021;12:606043. PMC7947359, F3

The effects of BPs on bone remodeling. (1) The increased secretion of IL-6 from BPs-treated osteocyte enhances the expression of RANKL, thereby, promoting the osteoclast differentiation. (2) However, BPs inhibit osteoclast differentiation by suppressing the RANKL/OPG/RANK signaling pathway. (3) BPs have an inhibitory effect on the osteoclast differentiation by suppressing the osteoclastogenic cytokines (IL-6, IL-17, IL-23, and IFN-γ) and increasing anti-osteoclastogenic cytokines (IL-4, IL-10, and TGF-β). (4) Osteogenic differentiation is inhibited by the reduced release of PDGF-BB from preosteoclasts. (5) Moreover, BPs affect osteoblastogenesis by altering the release of the pro-inflammatory mediators, including TNFα, IL-1β, DKK-1, sclerostin, and TGF-β1.
